Organism: Hyphomonas neptunium (strain ATCC 15444)

Sub-pathway: UDP from UMP (UMPK route)
Step 1 of 1: Uridylate kinase, gene pyrH (HNE_1770), UniProt Q0C1B9, EC 2.7.4.22
  UMP + ATP = UDP + ADP [RHEA:24400]
  Regulation: Inhibited by UTP.
  Location: Cytoplasm
  Evidence for the pathway: by sequence model

Sub-pathway: CTP from UDP
Step 2 of 2: CTP synthase, gene pyrG (HNE_1794), UniProt Q0C195, EC 6.3.4.2
  UTP + L-glutamine + ATP + H2O = CTP + L-glutamate + ADP + phosphate + 2 H(+) [RHEA:26426]
  L-glutamine + H2O = L-glutamate + NH4(+) [RHEA:15889]
  UTP + NH4(+) + ATP = CTP + ADP + phosphate + 2 H(+) [RHEA:16597]
  Regulation: Allosterically activated by GTP, when glutamine is the substrate; GTP has no effect on the reaction when ammonia is the substrate. The allosteric effector GTP functions by stabilizing the protein conformation that binds the tetrahedral intermediate(s) formed during glutamine hydrolysis. Inhibited by the product CTP, via allosteric rather than competitive inhibition.
  Function: Catalyzes the ATP-dependent amination of UTP to CTP with either L-glutamine or ammonia as the source of nitrogen. Regulates intracellular CTP levels through interactions with the four ribonucleotide triphosphates.
  Evidence for the pathway: by sequence model

Pathway: CTP biosynthesis via de novo pathway (pyrimidine metabolism) in Hyphomonas neptunium (strain ATCC 15444).
